# (Glc)1 (Man)1 (Ser/Thr)1
KEGG glycan G09456

Properties:
* Mass: 324.3 (Ser/Thr)
* Composition: (Glc)1 (Man)1 (Ser/Thr)1

Cross-references:
* CCSD
* GlyTouCan: G50700QF
* JCGGDB: JCGG-STR028924
